Sk1, Sphingosine kinase 1 (Drosophila melanogaster)
===================================================

Lipid-related gene in the LIPID MAPS Proteome Database (LMP009166). Gene ID 32089. UniProt Q9VYY8.

Synonyms: CG1747; Dmel\CG1747; SK1; Sphk1
Map Location: 10B13-10B13
GO function: D-erythro-sphingosine kinase activity (IDA); diacylglycerol kinase activity (NAS); NAD+ kinase activity (IEA)
GO process: phosphorylation (IDA); protein kinase C-activating G-protein coupled receptor signaling pathway (IEA); sphingolipid metabolic process (IDA)
Domains: ATP-NAD kinase-like domain; Diacylglycerol kinase, catalytic domain